Craniofacial anomalies and anterior segment dysgenesis syndrome
KEGG disease H03066
Category: Congenital malformation

Craniofacial anomalies and anterior segment dysgenesis syndrome (CAASDS) is a rare syndrome characterized by craniofacial anomalies, empty sella, corneal endothelial changes, and abnormal retinal and auditory bipolar cells. It has been reported that mutations in VSX1 cause this syndrome. VSX1, also known as the retinal inner nuclear layer homeobox gene (RINX), is a member of a paired-like subfamily of homeodomain transcription factors.

## Genes
* VSX1 (visual system homeobox 1)

## Classification
* Human diseases in ICD-11 classification > 20 Developmental anomalies > Multiple developmental anomalies or syndromes > LD2F  Syndromes with multiple structural anomalies, without predominant body system involvement

## Cross-references
* ICD-11: LD2F.Y
* OMIM: 614195

## References
* Mintz-Hittner HA et al. VSX1 (RINX) mutation with craniofacial anomalies, empty sella, corneal endothelial changes, and abnormal retinal and auditory bipolar cells. Ophthalmology 111:828-36 (2004) doi:10.1016/j.ophtha.2003.07.006
